EC 2.4.1.10: levansucrase (BRENDA) (part 2 of 8)
Reaction: Sucrose + [6)-beta-D-fructofuranosyl-(2->]n alpha-D-glucopyranoside = D-glucose + [6)-beta-D-fructofuranosyl-(2->]n+1 alpha-D-glucopyranoside
pH Optimum in Bacillus subtilis: 5.5 7 hydrolysis rate increases beyond pH 5.0 [Euzenat 1998]; 5.2 6 free and immobilized enzymes [Esawy 2008]
Organism in Bacillus subtilis: DSM 347 [Szwengiel 2007]
Temperature Range [°C] in Bacillus subtilis: 15 50 activity range, free and immobilized enzymes [Esawy 2008]
Temperature Stability [°C] in Bacillus subtilis: 50 although the thermal stability of the immobilised levansucrase is significantly improved in comparison to the free form, the immobilised enzyme at 50°C loses the activity faster than the free form, inactivation kinetics, overview [Esawy 2008]
pH Range in Bacillus subtilis: 4 8 activity range, free and immobilized enzymes [Esawy 2008]

Protein in Zymomonas mobilis: studied in [Yanase 1992, Lyness 1983, Hettwer 1995, van Hijum 2006, Li 2008, Vigants 2013, Santos-Moriano 2015, Visnapuu 2015, Ortiz-Soto 2019]; gene levU [Song 1998, Han 2009]; sacB (Q60114) [Sunitha 2000]; gene sucZE2, strain IFO13756 [Yanase 2002]; sacB (Q60114) (gene levU) [Jang 2001]; sacB (Q60114) (sacB gene, AAA27695; ATCC10988, expression in Escherichia coli BL21(DE3)) [Goldman 2008]; strain ATCC 10988, gene levU [Chiang 2009]
Reaction and mechanism in Zymomonas mobilis: sucrose + [6)-beta-D-fructofuranosyl-(2->]n alpha-D-glucopyranoside = D-glucose + [6)-beta-D-fructofuranosyl-(2->]n+1 alpha-D-glucopyranoside (N-terminal catalytic domain, C-terminal glucan-binding domain with glycine-rich repeats) [Song 1998]; sucrose + [6)-beta-D-fructofuranosyl-(2->]n alpha-D-glucopyranoside = D-glucose + [6)-beta-D-fructofuranosyl-(2->]n+1 alpha-D-glucopyranoside (Glu278, located in DXXER conserved motif, and Asp194, located in conserved RDP motif, and His296 are involved in catalysis) [Yanase 2002]
Natural substrates and products in Zymomonas mobilis: 6-beta-D-fructosyl)n is levan [Lyness 1983]; sucrose + (2,6-beta-D-fructosyl)n -> glucose + (2,6-beta-D-fructosyl)n+1 [Lyness 1983]; additional information; comment, then products: production of low molecular weight levan in permeabilized recombinant E. coli cells (not stated) [Jang 2001]; sucrose + beta-D-fructofuranosyl-[(2,6)beta-D-fructofuranosyl-]n alpha-D-glucopyranoside -> D-glucose + beta-D-fructofuranosyl-[(2,6)beta-D-fructofuranosyl-]n+1 alpha-D-glucopyranoside [Chiang 2009]; sucrose + lactose -> D-glucose + O-beta-D-galactopyranosyl-(1,4)-O-beta-D-glucopyranosyl-(1,2)-beta-D-fructofuranoside (levansucrase transfers the fructosyl moiety of sucrose to lactose to form lactosucrose; product: i.e. lactosucrose or 4G-beta-D-galactosylsucrose) [Han 2009]; levan biosynthesis and fructooligosaccharide biosynthesis [Vigants 2013]; sucrose + [beta-D-fructofuranosyl-(2->6)]n alpha-D-glucopyranoside -> D-glucose + [beta-D-fructofuranosyl-(2->6)]n+1 alpha-D-glucopyranoside [Ortiz-Soto 2019]
Substrates and products in Zymomonas mobilis: sucrose + (2,6-beta-D-fructosyl)n <=> glucose + (2,6-beta-D-fructosyl)n+1 (at lower temperatures, such as 5°C and 15°C and pH 4.0-6.0 the transfructosylation is preferentially catalyzed rather than the hydrolysis of sucrose, but inversely at higher temperatures such as 30°C and 40°C and pH 7.0-8.0 the hydrolysis is preferentially catalyzed) [Yanase 1992]; sucrose + (2,6-beta-D-fructosyl)n <=> glucose + (2,6-beta-D-fructosyl)n+1 (enzyme catalyzes the liberation of reducing sugars from substrates having 2-beta-D-fructofuranose residues on a terminal such as sucrose, raffinose, levan from Aerobacter levanicum and inulin with a relative activity of 100:104:1:0.01) [Yanase 1992]; sucrose + H2O -> D-glucose + D-fructose (hydrolysis) [Yanase 1992]; sucrose + (2,6-beta-D-fructosyl)n -> glucose + (2,6-beta-D-fructosyl)n+1 (product: enzyme plays an important role in the production of ethanol from sugar cane and other sucrose sources) [Lyness 1983]; sucrose + (2,6-beta-D-fructosyl)n <=> glucose + (2,6-beta-D-fructosyl)n+1 [Hettwer 1995]; sucrose + (2,6-beta-D-fructosyl)n -> glucose + (2,6-beta-D-fructosyl)n+1 [Song 1998, Sunitha 2000, Yanase 2002]; raffinose + (2,6-beta-D-fructosyl)n -> galactose + (2,6-beta-D-fructosyl)n+1 [Yanase 2002]; stachyose + (2,6-beta-D-fructosyl)n -> ? [Yanase 2002]; production of low molecular weight levan in permeabilized recombinant E. coli cells; products: (not stated) [Jang 2001]; sucrose + (2,6-beta-D-fructosyl)n -> glucose + (2,6-beta-D-fructosyl)n+1 molecular weight of produced levan is dependent on preparation method, immobilized recombinant enzyme and recombinant enzyme in permeabilized E. coli cells produces low molecular weight levan, free recombinant enzyme produces high molecular weight levan [Jang 2001]; sucrose + sucrose is assayed in a standard reaction containing 1 ml 10% sucrose and 1 ml enzyme (0.01-0.05mg/ml) incubated at 15°C; products: D-glucose + levan [Li 2008]; change in substrate specificity appears to be unique to Zymomonas mobilis levansucrase because the levansucrases from Bacillus subtilis, Rahnella aquatilis, and Lactobacillus reuteri are capable of synthesizing levan in their soluble form and are not reported to form fibril-like structures [Goldman 2008]; sucrose + sucrose -> D-glucose + (2,6-beta-D-fructosyl)3 (dimer form; product: degree of polymerisation 3) [Goldman 2008]; sucrose + [6)-beta-D-fructofuranosyl-(2->]n alpha-D-glucopyranoside -> D-glucose + [6)-beta-D-fructofuranosyl-(2->]n+1 alpha-D-glucopyranoside (pH lower than 7.0, fibril form) [Goldman 2008]
Substrates and products in Zymomonas mobilis: sucrose + lactose -> D-glucose + O-beta-D-galactopyranosyl-(1,4)-O-beta-D-glucopyranosyl-(1,2)-beta-D-fructofuranoside (levansucrase transfers the fructosyl moiety of sucrose to lactose to form lactosucrose, optimization of reaction conditions, 28.5% conversion in absence and 43.2% in presence of glucose oxidase, which eliminates the inhibitory D-glucose reaction product, overview; product: i.e. lactosucrose or 4G-beta-D-galactosylsucrose, product identification and quantification by NMR spectroscopy) [Han 2009]; three activities are displayed by the levansucrase from Zymomonas mobilis: formation of levan (polymerization), production of short-chain fructooligosaccharides (FOS), and sucrose hydrolysis. Several inulin-type FOS (1-kestose, nystose, 1F-fructosylnystose), neo-FOS (blastose, neokestose, neonystose) and levan-type FOS (6-kestose, 6,6-nystose) are synthesized by levansucrase, identification by mass spectroscopy and NMR spectrometry, e.g. of 6,6-nystose (i.e. Fru-beta(2->6)-Fru-beta(2->6)-Fru-beta(2->1)-alphaGlc). Assay method optimization, transfructosylation to hydrolysis ratio. , overview [Santos-Moriano 2015]; 2 sucrose -> 6-kestose + D-glucose [Visnapuu 2015]; levan synthesis, the first reaction of levan synthesis is formation of 6-kestose from two molecules of sucrose, one acting as a fructosyl donor and the other as an acceptor. 6-Kestose is further extended through numerous transfructosylation reactions [Visnapuu 2015]; sucrose + H2O -> D-glucose + D-fructose [Ortiz-Soto 2019]; sucrose + sucrose -> 1-kestose + 6-kestose + neo-kestose + ? [Ortiz-Soto 2019]
Metals and ions in Zymomonas mobilis: not affected by 5 mM of Ba2+, Zn2+, Hg2+, Ni2+, Mn2+, Cu2+, Co2+, Ca2+, Na2MoO4 [Lyness 1983]
Activators (+) in Zymomonas mobilis: aspartic acid (5 mM, activates partially purified enzyme) [Lyness 1983]; fructose 1,6-biphosphate (5 mM, activates partially purified enzyme) [Lyness 1983]; glucoseamine-HCl (5 mM, activates partially purified enzyme) [Lyness 1983]; ethanol (ethanol increases the fructooligosaccharide biosynthesis activity of levansucrase, fructooligosaccharide production at different temperatures in the presence of ethanol, inverse relationship between temperature and ratio synthetic activity/total activity of levansucrase, overview) [Vigants 2013]
Inhibitors (-) in Zymomonas mobilis: Ag+ [Yanase 1992]; Cu2+ [Yanase 1992]; Hg2+ [Yanase 1992]; Mersalyl acid [Yanase 1992]; not: EDTA [Yanase 1992]; 6-phosphogluconate (reaction intermediate) [Lyness 1983]; D-glucose (complete inhibition at 30 mM) [Lyness 1983, Hettwer 1995]; ethanol (complete inhibition at 1.6 M) [Lyness 1983]; Hg2+ (no inhibition by HgCl2, 5 mM) [Lyness 1983]; mannose [Lyness 1983]; not affected by 2-mercaptoethanol; not affected by cysteine; not affected by several hexoses, overview [Lyness 1983]; sucrose (substrate inhibition) [Goldman 2008]; D-glucose (shows high product inhibition in lactosucrose formation, D-glucose is therefor eliminated from the reaction system of lactosucrose production by glucose oxidase) [Han 2009]
Ki in Zymomonas mobilis: 2000 mM for sucrose [Goldman 2008]; 2100 mM for sucrose [Goldman 2008]; 2800 mM for sucrose [Goldman 2008]
KM in Zymomonas mobilis: 122 mM for sucrose [Yanase 1992]; 8 mM for sucrose [Lyness 1983]; mutants, overview [Yanase 2002]; 125 mM for sucrose (wild-type enzyme) [Yanase 2002]; 32 mM (sucrose), 25°C, pH 5.0, total activity [Goldman 2008]; at pHs higher than 7.0, Zymomonas mobilis levansucrase does not exhibit levan synthesis activity [Goldman 2008]; 36 mM for sucrose (25°C, pH 5.0, transfructosylation activity) [Goldman 2008]; 40 mM for sucrose (25°C, pH 5.0, levan synthesis activity is monitored by following the increase in turbidity at 600 nm that occurrs due to the insoluble levan formation) [Goldman 2008]
kcat in Zymomonas mobilis: mutants, overview [Yanase 2002]; 28.3 s-1 for sucrose (wild-type enzyme) [Yanase 2002]; 379 s-1 for sucrose (transfructosylation activity) [Goldman 2008]; 411 s-1 for sucrose (levan synthesis activity) [Goldman 2008]; 461 s-1 for sucrose (total activity) [Goldman 2008]
Function in Zymomonas mobilis: inverse relationship between temperature and ratio synthetic activity/total activity of levansucrase, the fructooligosaccharide composition containing mostly 1-kestose, 6-kestose, and neokestose obtained in the presence of different ethanol concentrations is relatively constant, while the changes in the sucrose concentration and temperature show slight changes in the ratio between 1-kestose and 6-kestose [Vigants 2013]; the catalytic triad is formed by residues Asp135, Asp309 and Glu401 [Visnapuu 2015]; physiological function (in addition to fructooligosaccharides, levansucrases produce polymeric levan, degree of polymerization of which can be very high) [Visnapuu 2015]
Localisation in Zymomonas mobilis: extracellular [Yanase 1992, Hettwer 1995, Vigants 2013, Visnapuu 2015, Ortiz-Soto 2019]
Source tissue in Zymomonas mobilis: commercial preparation [Santos-Moriano 2015]
Variants in Zymomonas mobilis: D194N (site-directed mutagenesis, 3400fold decreased kcat and 3fold increased Km for sucrose, activity with sucrose similar to wild-type, reduced activity with raffinose and stachyose) [Yanase 2002]; D275N (site-directed mutagenesis, enhanced kcat and Km for sucrose, activity with sucrose similar to wild-type, reduced activity with raffinose and stachyose) [Yanase 2002]; D302N (site-directed mutagenesis, enhanced kcat and Km for sucrose, activity with sucrose similar to wild-type, reduced activity with raffinose and stachyose) [Yanase 2002]; D308N (site-directed mutagenesis, enhanced kcat and Km for sucrose, activity with sucrose similar to wild-type, reduced activity with raffinose and stachyose) [Yanase 2002]; E117Q (site-directed mutagenesis, slightly reduced kcat and enhanced Km for sucrose, slightly enhanced activity with sucrose, reduced activity with raffinose and stachyose) [Yanase 2002]; E211Q (site-directed mutagenesis, highly reduced kcat and enhanced Km for sucrose, highly reduced activity with sucrose, reduced activity with raffinose, increased activity with stachyose) [Yanase 2002]; E278D (random mutagenesis, 30fold reduced kcat and reduced Km for sucrose, slightly enhanced activity with sucrose, reduced activity with raffinose) [Yanase 2002]; E278H (site-directed mutagenesis, 210fold reduced kcat and enhanced Km for sucrose, reduced activity with sucrose and reduced activity with raffinose) [Yanase 2002]; H296K (site-directed mutagenesis, reduced kcat and highly increased Km for sucrose, unaltered activity with sucrose, increased activity with raffinose, highly increased activity with stachyose) [Yanase 2002]; H296L (site-directed mutagenesis, reduced kcat and highly increased Km for sucrose, unaltered activity with sucrose, increased activity with raffinose, highly increased activity with stachyose) [Yanase 2002]; H296R (site-directed mutagenesis, reduced kcat and highly increased Km for sucrose, unaltered activity with sucrose, increased activity with raffinose, highly increased activity with stachyose) [Yanase 2002]; H296S (site-directed mutagenesis, reduced kcat and highly increased Km for sucrose, unaltered activity with sucrose, increased activity with raffinose, highly increased activity with stachyose) [Yanase 2002]; Q339H/P340A (random mutagenesis, reduced activity with stachyose, slightly enhanced kcat and enhanced Km for sucrose, slightly reduced activity with sucrose) [Yanase 2002]; V223A (random mutagenesis, reduced kcat, highly enhanced Km, and reduced activity with sucrose, enhanced activity with raffinose and 3.8fold with stachyose) [Yanase 2002]
Variants in Zymomonas mobilis: W80R (random mutagenesis, reduced kcat for sucrose, enhanced Km, reduced activity with sucrose, slightly reduced activity with raffinose) [Yanase 2002]; H296C site-directed mutagenesis, no detectable activities [Li 2008]; H296E site-directed mutagenesis, no detectable activities [Li 2008]; H296K site-directed mutagenesis, minimal hydrolysis and transfructosylation activities, transfructosylation activity is reduced to 4.6% of the wild-type [Li 2008]; H296L site-directed mutagenesis, minimal hydrolysis and transfructosylation activities, transfructosylation activity is reduced to 1.0% of the wild-type, mediates the accumulation of low amounts of trisaccharide, but did not produce pentasaccharide [Li 2008]; H296Q site-directed mutagenesis, minimal hydrolysis and transfructosylation activities, transfructosylation activity is reduced to 2.5% of the wild-type [Li 2008]; H296R site-directed mutagenesis, retains partial hydrolysis and transfructosylation activities, transfructosylation activity is reduced to 23.1% of the wild-type [Li 2008]; H296S site-directed mutagenesis, no detectable activities [Li 2008]; H296W site-directed mutagenesis, retains partial hydrolysis and transfructosylation activities, transfructosylation activity is reduced to 19.8% of the wild-type [Li 2008]; H296Y site-directed mutagenesis, no detectable activities [Li 2008]; The His296 mutation influences the substrate recognizing and binding, and then has an effect on sucrose hydrolysis and fructosyl-enzyme intermediate formation. Its mutations weakens the transfructosylation reaction and changes product specificities [Li 2008]; H296R (no ability of the enzyme to form microfibrils and to synthesize levan at pH 6.0) [Goldman 2008]; enhanced levan production using chitin-binding domain fused levansucrase immobilized on chitin beads [Chiang 2009]; D194N (the mutant shows 8300fold decrease in catalytic efficiency compared to the wild type enzyme) [Ortiz-Soto 2019]; D308N (the mutant shows 3fold decrease in catalytic efficiency compared to the wild type enzyme) [Ortiz-Soto 2019]; D86A (inactive) [Ortiz-Soto 2019]; E117Q (the mutant shows 5fold decrease in catalytic efficiency compared to the wild type enzyme) [Ortiz-Soto 2019]; E211Q (the mutant shows 22fold decrease in catalytic efficiency compared to the wild type enzyme) [Ortiz-Soto 2019]; E278D (transfructosylation activity of the variant decreases 15% at 15°C as compared to the wild type enzyme) [Ortiz-Soto 2019]
Variants in Zymomonas mobilis: E278D (transfructosylation activity of the variant increases 18% at 15°C as compared to the wild type enzyme) [Ortiz-Soto 2019]; H296K (the mutant shows 29fold decrease in catalytic efficiency compared to the wild type enzyme) [Ortiz-Soto 2019]; H296L (the mutant shows 41fold decrease in catalytic efficiency compared to the wild type enzyme) [Ortiz-Soto 2019]; H296R (the mutant shows 23fold decrease in catalytic efficiency compared to the wild type enzyme) [Ortiz-Soto 2019]; H296S (the mutant shows 77fold decrease in catalytic efficiency compared to the wild type enzyme) [Ortiz-Soto 2019]; H296W (the mutant shows 14fold decrease in catalytic efficiency compared to the wild type enzyme) [Ortiz-Soto 2019]; R193H (the mutant shows 298fold decrease in catalytic efficiency compared to the wild type enzyme) [Ortiz-Soto 2019]; R193K (the mutant shows 521fold decrease in catalytic efficiency compared to the wild type enzyme) [Ortiz-Soto 2019]; W118H (the mutant shows 521fold decrease in catalytic efficiency compared to the wild type enzyme) [Ortiz-Soto 2019]; W118N (the mutant shows 521fold decrease in catalytic efficiency compared to the wild type enzyme) [Ortiz-Soto 2019]; W47H (the mutant shows 695fold decrease in catalytic efficiency compared to the wild type enzyme) [Ortiz-Soto 2019]; W47N (the mutant shows 72fold decrease in catalytic efficiency compared to the wild type enzyme) [Ortiz-Soto 2019]
Subunits in Zymomonas mobilis: dimer (2 * 56000, SDS-PAGE) [Yanase 1992]; x * 46000, SDS-PAGE [Sunitha 2000]; dimer (structure depends on ionic strength and pHs, above 7.0, products are short fructo-saccharides (degree of polymerization 3)) [Goldman 2008]; microfibrils, structure depends on ionic strength and pHs, below 6.0, well-ordered, precipate out of the solution, synthesis of levan (degree of polymerization greater than 20000). The fibril structure decreases the diffusion of the enzyme away from the bacteria cells, which results in the close association of the cell to the high molecular polymer, levan. [Goldman 2008]; x * 45000, SDS-PAGE [Santos-Moriano 2015]
Molecular weight in Zymomonas mobilis: 56000 Da (2 * 56000, SDS-PAGE) [Yanase 1992]; 94000 Da (gel filtration) [Yanase 1992]; 120000 Da (gel filtration) [Lyness 1983]; amino acid N-terminal sequence alignment [Hettwer 1995]; amino acid sequence alignment [Song 1998]; 46000 Da (x * 46000, SDS-PAGE) [Sunitha 2000]; alignment of conserved motifs in amino acid sequence [Yanase 2002]; at pH 6.0 apparent MW greater than 1000000 Da [Goldman 2008]; 94000 Da (at pH 7.4, purification procedure includes two steps, MnCl2 precipitation and gel filtration, resulting in a 98% pure protein based on SDS-PAGE, calculated MW is 46700 Da, the enzyme appears to be a dimer in solution) [Goldman 2008]; 45000 Da (x * 45000, SDS-PAGE) [Santos-Moriano 2015]
pH optimum in Zymomonas mobilis: 4-6 [Yanase 1992, Song 1998]; 6.5 (hydrolysis of sucrose to glucose and fructose) [Lyness 1983]; 6 (assay at) [Sunitha 2000]; 5 (assay at) [Yanase 2002, Vigants 2013]; 7 [Han 2009]; 5.5 [Santos-Moriano 2015]
pH range in Zymomonas mobilis: 15°C, 10% sucrose, pH 4.0-6.0: transfructosylation preferentially occurs and oligo- and polysaccharides are produced, pH 7.0-8.0: hydrolysis of sucrose is enhanced, oligosaccharides are produced rather than polysaccharides as transfructosylation products [Yanase 1992]; 5-8.4 (recombinant enzyme) [Sunitha 2000]; Zymomonas mobilis levansucrase exists in two active forms, depending on the pH and ionic strength [Goldman 2008]; 4-6 (activity range, no activity below pH 3.5 and above pH 6.5, profile, overview) [Santos-Moriano 2015]
Temperature optimum in Zymomonas mobilis: at lower temperatures, such as 4°C and 15°C, the transfructosylation is preferentially catalyzed rather than the hydrolysis of sucrose, but inversely at higher temperatures such as 30°C and 40°C the hydrolysis is preferentially catalyzed [Yanase 1992, Jang 2001]; 30 °C (assay at) [Yanase 1992, Lyness 1983]; 50 °C [Yanase 1992, Song 1998]; 37 °C (assay at) [Sunitha 2000]; 5-15 °C [Chiang 2009]; 23 °C [Han 2009]; 4-40 °C (assay at, levan formation reaches the highest value at 4°C and 100 g/l sucrose. The increase of temperature to 40°C and fructose concentration of 600 g/l causes a significant decrease of the levan concentration and a higher production of short-chain fructooligosaccharides, an increase of the temperature also causes an enhancement of hydrolytic activity) [Santos-Moriano 2015]
Temperature range in Zymomonas mobilis: 5-30 °C (inactive above) [Chiang 2009]; 35-45 °C (fructooligosaccharide production at different temperatures in the presence of ethanol, overview) [Vigants 2013]; 30-65 °C (activity range, profile overview) [Santos-Moriano 2015]
pH stability in Zymomonas mobilis: 3.5-6 (30°C, 24 h, stable) [Yanase 1992]; levansucrase is highly unstable at alkaline pH [Han 2009]
Thermal stability in Zymomonas mobilis: 37 °C (pH 6.0, 30 min) [Yanase 1992]
Crystal structure in Zymomonas mobilis: crystallization from saturated (NH4)2SO4-solution, pH 6.0, 4°C, 20 mM potassium phosphate, 0.2 M NaCl [Yanase 1992]; catalytic center of levansucrase LsdA, PDB ID 1W18, with raffinose molecule, from PDB ID 3BYN, in the substrate-binding pocket [Visnapuu 2015]
Cloning in Zymomonas mobilis: constitutive overexpression in Escherichia coli DH5alpha under control of Rahnella aquatilis levansucrase promotor [Sunitha 2000]; expression in Escherichia coli as His-tagged protein [Sunitha 2000]; expression of wild-type and mutants in Escherichia coli [Yanase 2002]; expression as His-tagged protein in Escherichia coli BL21(DE3), genel evU [Jang 2001]; expression in Escherichia coli JM109 [Li 2008]; expression in Escherichia coli BL21(DE3) via the T7 RNA polymerase expression system with pET9d [Goldman 2008]; gene levU, overexpression of the His-tagged-LevU and of enzyme fused to a chitin-binding domain in Escherichia coli strain DH5alpha [Chiang 2009]
Purification in Zymomonas mobilis: partial [Lyness 1983]; recombinant as soluble His-tagged protein, small scale [Sunitha 2000]; recombinant from inclusion bodies in E. coli cytoplasm, direct refolding and solubilization with Triton X-100, large scale in fed-batch culture of recombinant E. coli [Sunitha 2000]; recombinant from E. coli as His-tagged protein [Jang 2001]; Ni-NTA column [Li 2008]; The cell extract is centrifuged (14,000xg for 15 min) and the soluble supernatant is kept at 4°C. Following the procedure of Vigants, the enzyme is selectively precipitated by adding 0.1 M MnCl2. Next, the solution is centrifuged (14,000xg for 15 min), the pellet is re-suspended in buffer B (50 mM phosphate buffer pH 6.0, 100 mM NaCl and 0.02% sodium azide), and then the soluble protein is passed via a Sephacryl S300 26/60 gel filtration column, running at 1 ml/min with either buffer A at pH 7.4 or with buffer B at pH 6.0. [Goldman 2008]; recombinant His-tagged LevU by metal affinity chromatography, recombinant LevU fused to a chitin-binding domain from Escherichia coli strain DH5alpha by affinity binding and immobilization on chitin beads [Chiang 2009]
Renaturation in Zymomonas mobilis: refolding after treatment of inclusion bodies with high conecntrations of urea and guanidine hydrochloride is not successful, formation of large amounts of insoluble aggregates [Sunitha 2000]; refolding and solubilization of recombinant enzyme from inclusion bodies in E. coli by Triton X-100 4% v/v, maximal at pH 6.4-6.8 with 0.3-0.5 M glycine, which enhanced the refolding efficiency [Sunitha 2000]
Application in Zymomonas mobilis: synthesis immobilization of recombinant free levansucrase on magnetite leads to production of low molecular weight levan, increased thermal stability of the enzyme [Jang 2001]; synthesis (the enzyme is useful in levan production for application in the food and pharmaceutical industry) [Chiang 2009]
Names used in Zymomonas mobilis: levansucrase [Li 2008]; LEV-Y [Santos-Moriano 2015]; LevU [Visnapuu 2015]
Organism in Zymomonas mobilis: 10232 (sacB), expression in Escherichia coli JM109, levansucrase His296, located in homologous region IV, is equivalent to Bacillus subtilis SacB Arg331 and Gluconacetobacter diazotrophicus LsdA His419 [Li 2008]

Protein in Priestia megaterium: DSM319; strain DSM319, gene sacB, expression in Escherichia coli, 74% identity at the amino acid sequence level with SacB from Bacillus subtilis [Homann 2007]; studied in [Visnapuu 2015]; sacB (D5DC07) [Ortiz-Soto 2019]
Natural substrates and products in Priestia megaterium: sucrose + [beta-D-fructofuranosyl-(2->6)]n alpha-D-glucopyranoside -> D-glucose + [beta-D-fructofuranosyl-(2->6)]n+1 alpha-D-glucopyranoside [Ortiz-Soto 2019]
Substrates and products in Priestia megaterium: sucrose + (2,6-beta-D-fructosyl)n -> D-glucose + (2,6-beta-D-fructosyl)n+1 (polyfructan produced by the levansucrase from Bacillus megaterium has a molecular mass of 2711 kDa and consisted mainly of beta(2,6) linkages. Besides the polyfructan formation, the wild-type levansucrase of Bacillus megaterium also synthesizes five different detectable oligosaccharides. Three products are identified: 1-kestose (isokestose), 6-kestose and nystose which are known acceptors for the transfer of fructosyl units) [Homann 2007]; sucrose + ? -> blastose + ? (product: two-dimensional COSY, TOCSY, HMBC and HSQC experiments) [Homann 2007]; sucrose + ? -> polyfructan + ? (product: polyfructan, molecular mass of 2711 kDa and consisted mainly of beta(2-6) linkages) [Homann 2007]; sucrose + sucrose -> D-glucose + 1-kestose (product: identified by HPAEC) [Homann 2007]; sucrose + sucrose -> D-glucose + 6-kestose (product: identified by HPAEC) [Homann 2007]; sucrose + sucrose -> D-glucose + neokestose (product: identified by one-dimensional and correlation spectroscopy (i.e. COSY, TOCSY, HMBC, DEPT and HSQC)) [Homann 2007]; sucrose + sucrose -> D-glucose + nystose (product: identified by HPAEC) [Homann 2007]; 2 sucrose -> 6-kestose + D-glucose [Visnapuu 2015]; levan synthesis, the first reaction of levan synthesis is formation of 6-kestose from two molecules of sucrose, one acting as a fructosyl donor and the other as an acceptor. 6-Kestose is further extended through numerous transfructosylation reactions [Visnapuu 2015]; sucrose + H2O -> D-glucose + D-fructose [Ortiz-Soto 2019]; sucrose + sucrose -> 1-kestose + 6-kestose + neo-kestose + ? [Ortiz-Soto 2019]
KM in Priestia megaterium: 2.3 mM (sucrose) total, mutant enzyme S173A [Homann 2007]; 29.2 mM (sucrose) total, mutant enzyme R370A, a 4fold KM value decrease compared with the wild-type enzyme supported the interactions of Arg 370 with the 2-OH and 3-OH of the glucosyl residue in the active site [Homann 2007]; 31.9 mM (sucrose) total, mutant enzyme W94A, 9% of the catalytic efficiency of the wild-type [Homann 2007]; 35.1 mM (sucrose) total, mutant enzyme N252H [Homann 2007]; 4.1 mM (sucrose) total, mutant enzyme N252A [Homann 2007]; 480.4 mM (sucrose) total, mutant enzyme W172A, 72fold increase of the KM of the wild-type [Homann 2007]; 51.9 mM (sucrose) total, mutant enzyme Y421A, 3%of the wild-type activity [Homann 2007]; 6.6 mM (sucrose) total, wild-type, pH 6.6, 37°C, 50 mM Sorensens phosphate buffer, 7.36 mg/l enzyme concentration, reaction time 60 min [Homann 2007]; 66.6 mM (sucrose), mutant enzyme L118A [Homann 2007]; 7.5 mM (sucrose) total, mutant enzyme N252G [Homann 2007]; 8.4 mM (sucrose) total, mutant enzyme N252D [Homann 2007]; mutant enzyme D257A, no activity [Homann 2007]; mutant enzyme D95A, no activity [Homann 2007]; mutant enzyme E350A, nearly inactive [Homann 2007]; mutant enzyme E352A, no measureable activity [Homann 2007]; mutant enzyme R256A, nearly inactive [Homann 2007]; 2.3 mM for sucrose (pH 6.6, mutant enzyme S173A) [Homann 2007]; 4.1 mM for sucrose (pH 6.6, mutant enzyme N252A) [Homann 2007]; 6.6 mM for sucrose (pH 6.6, wild-type enzyme) [Homann 2007]; 31.9 mM for sucrose (pH 6.6, mutant enzyme W94A) [Homann 2007]; 51.9 mM for sucrose (pH 6.6, mutant enzyme Y421A) [Homann 2007]; 66.6 mM for sucrose (pH 6.6, mutant enzyme L118A) [Homann 2007]; 480.4 mM for sucrose (pH 6.6, mutant enzyme W172A) [Homann 2007]
kcat in Priestia megaterium: 325 s-1 for sucrose (pH 6.6, mutant enzyme Y421A) [Homann 2007]; 335 s-1 for sucrose (mutant enzyme Y421A) [Homann 2007]; 363 s-1 for sucrose (pH 6.6, mutant enzyme S173A) [Homann 2007]; 363 s-1 for sucrose (mutant enzyme S173A) [Homann 2007]; 1000 s-1 for sucrose (pH 6.6, mutant enzyme W94A) [Homann 2007]; 1000 s-1 for sucrose (mutant enzyme W94A) [Homann 2007]; 1231 s-1 for sucrose (pH 6.6, mutant enzyme L118A) [Homann 2007]; 1231 s-1 for sucrose (mutant enzyme L118A) [Homann 2007]; 1480 s-1 for sucrose (pH 6.6, mutant enzyme N252A) [Homann 2007]; 1480 s-1 for sucrose (mutant enzyme N252A) [Homann 2007]; 1529 s-1 for sucrose (mutant enzyme N252H) [Homann 2007]; 2256 s-1 for sucrose (mutant enzyme N252G) [Homann 2007]; 2272 s-1 for sucrose (wild-type) [Homann 2007]; 2272 s-1 for sucrose (pH 6.6, wild-type enzyme) [Homann 2007]; 2396 s-1 for sucrose (pH 6.6, mutant enzyme W172A) [Homann 2007]; 2396 s-1 for sucrose (mutant enzyme W172A) [Homann 2007]; 3743 s-1 for sucrose (mutant enzyme N252D) [Homann 2007]
Function in Priestia megaterium: physiological function (in addition to fructooligosaccharides, levansucrases produce polymeric levan, degree of polymerization of which can be very high) [Visnapuu 2015]
Localisation in Priestia megaterium: extracellular [Homann 2007, Visnapuu 2015, Ortiz-Soto 2019]
Source tissue in Priestia megaterium: culture supernatant [Homann 2007]
Variants in Priestia megaterium: D257A (site-directed mutagenesis, no activity) [Homann 2007]; D257A (mutant shows almost no activity) [Homann 2007]; D95A (site-directed mutagenesis, no activity) [Homann 2007]; E350A (mutant is nearly inactive) [Homann 2007]; E350A (site-directed mutagenesis, nearly inactive) [Homann 2007]; E352A (site-directed mutagenesis, no measureable activity) [Homann 2007]; L118A (site-directed mutagenesis) [Homann 2007]; L118A (kcat/Km is 5.5% of wild-type value) [Homann 2007]; N252A (site-directed mutagenesis) [Homann 2007]; N252A (kcat/Km is 104% of wild-type value) [Homann 2007]; R256A (mutant is nearly inactive) [Homann 2007]; R256A (site-directed mutagenesis, nearly inactive) [Homann 2007]; R370A (site-directed mutagenesis, after a reaction time of 60 min an accumulation of neokestose (2,6-beta-Fru-betaGlc-1,2-beta-Fru, 32.7 mM) is determined, whereas after 19 h, blastose (2,6-beta-Fru-alpha,betaGlc) is the main reaction product (69.7 mM)) [Homann 2007]; S173A (site-directed mutagenesis) [Homann 2007]; S173A (kcat/Km is 46% of wild-type value) [Homann 2007]; W172A (kcat/Km is 1.4% of wild-type value) [Homann 2007]; W172A (site-directed mutagenesis, 72fold increase of the KM of the wild-type) [Homann 2007]; W94A (kcat/Km is 9% of wild-type value) [Homann 2007]; W94A (site-directed mutagenesis, 9% of the catalytic efficiency of the wild-type) [Homann 2007]; Y421A (kcat/Km is 1.9% of wild-type value) [Homann 2007]; Y421A (site-directed mutagenesis, 3%of the wild-type activity) [Homann 2007]; D257A (inactive) [Ortiz-Soto 2019]; D95A (inactive) [Ortiz-Soto 2019]; E350A (nearly inactive) [Ortiz-Soto 2019]; E352A (inactive) [Ortiz-Soto 2019]; K373A (the mutant shows 2fold decrease in catalytic efficiency compared to the wild type enzyme) [Ortiz-Soto 2019]; K373R (the mutant shows 2fold decrease in catalytic efficiency compared to the wild type enzyme) [Ortiz-Soto 2019]; N252A (the mutant shows wild type activity) [Ortiz-Soto 2019]; N252D (the mutant shows wild type activity) [Ortiz-Soto 2019]; N252G (the mutant shows wild type activity) [Ortiz-Soto 2019]; N252H (the mutant shows 8fold decrease in catalytic efficiency compared to the wild type enzyme) [Ortiz-Soto 2019]; R256A (nearly inactive) [Ortiz-Soto 2019]; R370A (the mutant shows 57fold decrease in catalytic efficiency compared to the wild type enzyme) [Ortiz-Soto 2019]; S173A (the mutant shows 19fold decrease in catalytic efficiency compared to the wild type enzyme) [Ortiz-Soto 2019]

References:
[Yanase 1992] Yanase, H.; Iwata, M.; Nakahigashi, R.; Kita, K.; Kato, N.; Tonomura, K. Purification, crystallization, and properties of the extracellular levansucrase from Zymomonas mobilis (1992), Biosci. Biotechnol. Biochem., 56, 1335-1337.
[Lyness 1983] Lyness, E.W.; Doelle, H.W. Levansucrase from Zymomonas mobilis (1983), Biotechnol. Lett., 5, 345-350.
[Hettwer 1995] Hettwer, U.; Gross, M.; Rudolph, K. Purification and characterization of an extracellular levansucrase from Pseudomonas syringae pv. phaseolicola (1995), J. Bacteriol., 177, 2834-2839.
[Song 1998] Song, K.B.; Seo, J.W.; Kim, M.G.; Rhee, S.K. Levansucrase of Rahnella aquatilis ATCC33071: gene cloning, expression, and levan formation (1998), Ann. N. Y. Acad. Sci., 864, 506-511.
[Euzenat 1998] Euzenat, O.; Guibert, A.; Combes, D. Production and purification of Bacillus subtilis C4 levansucrase: kinetic characterization of the enzyme (1998), Ann. N. Y. Acad. Sci., 864, 288-294.
[Sunitha 2000] Sunitha, K.; Chung, B.H.; Jang, K.H.; Song, K.B.; Kim, C.H.; Rhee, S.K. Refolding and purification of Zymomonas mobilis levansucrase produced as inclusion bodies in fed-batch culture of recombinant Escherichia coli (2000), Protein Expr. Purif., 18, 388-393.
[Yanase 2002] Yanase, H.; Maeda, M.; Hagiwara, E.; Yagi, H.; Taniguchi, K.; Okamoto, K. Identification of functionally important amino acid residues in Zymomonas mobilis levansucrase (2002), J. Biochem., 132, 565-572.
[Jang 2001] Jang, K.H.; Song, K.B.; Kim, C.H.; Chung, B.H.; Kang, S.A.; Chun, U.H.; Choue, R.W.; Rhee, S.K. Comparison of characteristics of levan produced by different preparations of levansucrase from Zymomonas mobilis (2001), Biotechnol. Lett., 23, 339-344.
[van Hijum 2006] van Hijum, S.A.; Kralj, S.; Ozimek, L.K.; Dijkhuizen, L.; van Geel-Schutten, I.G. Structure-function relationships of glucansucrase and fructansucrase enzymes from lactic acid bacteria (2006), Microbiol. Mol. Biol. Rev., 70, 157-176.
[Homann 2007] Homann, A.; Biedendieck, R.; Gtze, S.; Jahn, D.; Seibel, J. Insights into polymer versus oligosaccharide synthesis: mutagenesis and mechanistic studies of a novel levansucrase from Bacillus megaterium (2007), Biochem. J., 407, 189-198.
[Li 2008] Li, S.Y.; Chen, M.; Li, G.; Yan, Y.L.; Yu, H.Y.; Zhan, Y.H.; Peng, Z.X.; Wang, J.; Lin, M. Amino acid substitutions of His296 alter the catalytic properties of Zymomonas mobilis 10232 levansucrase (2008), Acta Biochim. Pol., 55, 201-206.
[Goldman 2008] Goldman, D.; Lavid, N.; Schwartz, A.; Shoham, G.; Danino, D.; Shoham, Y. Two active forms of Zymomonas mobilis levansucrase: an ordered microfibril structure of the enzyme promotes levan polymerization (2008), J. Biol. Chem., 283, 32209-32217.
[Szwengiel 2007] Szwengiel, A.; Czarnecka, M.; Czarnecki, Z. Levan synthesis during associated action of levansucrase and Candida cacaoi DSM 2226 yeast (2007), Pol. J. Food Nutr. Sci., 57, 433-440.
[Chiang 2009] Chiang, C.J.; Wang, J.Y.; Chen, P.T.; Chao, Y.P. Enhanced levan production using chitin-binding domain fused levansucrase immobilized on chitin beads (2009), Appl. Microbiol. Biotechnol., 82, 445-451.
[Esawy 2008] Esawy, M.; Mahmoud, D.; Fattah, A. Immobilisation of Bacillus subtilis NRC33a levansucrase and some studies on its properties (2008), Braz. J. Chem. Eng., 25, 237-246.
[Han 2009] Han, W.C.; Byun, S.H.; Kim, M.H.; Sohn, E.H.; Lim, J.D.; Um, B.H.; Kim, C.H.; Kang, S.A.; Jang, K.H. Production of lactosucrose from sucrose and lactose by a levansucrase from Zymomonas mobilis (2009), J. Microbiol. Biotechnol., 19, 1153-1160.
[Vigants 2013] Vigants, A.; Upite, D.; Scherbaka, R.; Lukjanenko, J.; Ionina, R. An influence of ethanol and temperature on products formation by different preparations of Zymomonas mobilis extracellular levansucrase (2013), Folia Microbiol. (Praha), 58, 75-80.
[Santos-Moriano 2015] Santos-Moriano, P.; Fernandez-Arrojo, L.; Poveda, A.; Jimenez-Barbero, J.; Ballesteros, A.; Plou, F. Levan versus fructooligosaccharide synthesis using the levansucrase from Zymomonas mobilis: Effect of reaction conditions (2015), J. Mol. Catal. B, 119, 18-25.
[Visnapuu 2015] Visnapuu, T.; Mardo, K.; Alamaee, T. Levansucrases of a Pseudomonas syringae pathovar as catalysts for the synthesis of potentially prebiotic oligo- and polysaccharides (2015), New Biotechnol., 32, 597-605.
[Ortiz-Soto 2019] Ortiz-Soto, M.E.; Porras-Dominguez, J.R.; Seibel, J.; Lopez-Munguia, A. A close look at the structural features and reaction conditions that modulate the synthesis of low and high molecular weight fructans by levansucrases (2019), Carbohydr. Polym., 219, 130-142 .